Reaction: H(+) (MNXM1) [side 1] + ADP (MNXM40333) [side 1] + D-idopyranose (MNXM57103) [side 1] + phosphate (MNXM9) [side 1] = ATP (MNXM3) [side 1] + D-idopyranose (MNXM57103) [side 2] + H2O (WATER) [side 1]
Mass and charge balanced. Transport between compartments.
Compounds:
- H(+) (MNXM1; mnx:PROTON), H, charge 1, SMILES [H+]
- ADP (MNXM40333; chebi:456216), C10H12N5O10P2, charge -3, SMILES NC1=NC=NC2=C1N=CN2[C@@H]1O[C@H](COP(=O)([O-])OP(=O)([O-])[O-])[C@@H](O)[C@H]1O
- D-idopyranose (MNXM57103; chebi:155878), C6H12O6, charge 0, SMILES OC[C@H]1OC(O)[C@@H](O)[C@H](O)[C@H]1O
- phosphate (MNXM9; chebi:43474), HO4P, charge -2, SMILES [H]OP(=O)([O-])[O-]
- ATP (MNXM3; chebi:30616), C10H12N5O13P3, charge -4, SMILES NC1=NC=NC2=C1N=CN2[C@@H]1O[C@H](COP(=O)([O-])OP(=O)([O-])OP(=O)([O-])[O-])[C@@H](O)[C@H]1O
- H2O (WATER; mnx:WATER), H2O, charge 0, SMILES [H]O[H]

The same reaction in each source database:
- ModelSEED: H2O [inside] + ATP [inside] + D-Idose [outside] = ADP [inside] + Phosphate [inside] + H+ [inside] + D-Idose [inside]

Names: monosaccharide-transporting ATPase; 3.6.3.17-RXN.ce.metaexp.IDOSE_IDOSE; ATP phosphohydrolase (monosaccharide-importing)
EC numbers: 3.6.3.17 (Transferred entry: 7.5.2.8)
Source identifiers: ModelSEED rxn18460
MetaNetX MNXR174780
